hsa-miR-129-1-3p
Homo sapiens, DIANA-TarBase

Experimentally supported targets (130):
- ABTB3 (ankyrin repeat and BTB domain containing 3)
- ADORA2B (adenosine A2b receptor)
- AGBL5 (AGBL carboxypeptidase 5)
- AHNAK (AHNAK nucleoprotein)
- AMOTL2 (angiomotin like 2)
- ANKRD52 (ankyrin repeat domain 52)
- AP2A2 (adaptor related protein complex 2 subunit alpha 2)
- APBB1 (amyloid beta precursor protein binding family B member 1)
- AQP3 (aquaporin 3 (Gill blood group))
- ARID3A (AT-rich interaction domain 3A)
- BAG3 (BAG cochaperone 3)
- BAZ1B (bromodomain adjacent to zinc finger domain 1B)
- BMPR2 (bone morphogenetic protein receptor type 2)
- CACNA1D (calcium voltage-gated channel subunit alpha1 D)
- CALCOCO2 (calcium binding and coiled-coil domain 2)
- CAND1 (cullin associated and neddylation dissociated 1)
- CBX6 (chromobox 6)
- CD59 (CD59 molecule (CD59 blood group))
- CEMIP2 (cell migration inducing hyaluronidase 2)
- CGGBP1 (CGG triplet repeat binding protein 1)
- COL6A2 (collagen type VI alpha 2 chain)
- COLGALT1 (collagen beta(1-O)galactosyltransferase 1)
- CORO1C (coronin 1C)
- CSNK1E (casein kinase 1 epsilon)
- CSPG4 (chondroitin sulfate proteoglycan 4)
- DCUN1D3 (defective in cullin neddylation 1 domain containing 3)
- DIAPH2 (diaphanous related formin 2)
- EIF4EBP2 (eukaryotic translation initiation factor 4E binding protein 2)
- EIF4G2 (eukaryotic translation initiation factor 4 gamma 2)
- ELOVL1 (ELOVL fatty acid elongase 1)
- ESCO1 (establishment of sister chromatid cohesion N-acetyltransferase 1)
- EXOC6 (exocyst complex component 6)
- FAM8A1 (family with sequence similarity 8 member A1)
- FBXO30 (F-box protein 30)
- FN1 (fibronectin 1)
- FOXP4 (forkhead box P4)
- GAS6 (growth arrest specific 6)
- GGNBP2 (gametogenetin binding protein 2)
- GIGYF1 (GRB10 interacting GYF protein 1)
- GNA13 (G protein subunit alpha 13)
- GNAQ (G protein subunit alpha q)
- GNB1 (G protein subunit beta 1)
- H2BC5 (H2B clustered histone 5)
- H2BC6 (H2B clustered histone 6)
- H3C2 (H3 clustered histone 2)
- HAS2 (hyaluronan synthase 2)
- HK1 (hexokinase 1)
- HSP90B1 (heat shock protein 90 beta family member 1)
- ICAM1 (intercellular adhesion molecule 1)
- IGF1R (insulin like growth factor 1 receptor)
- JUN (Jun proto-oncogene, AP-1 transcription factor subunit)
- KAT6A (lysine acetyltransferase 6A)
- KCNJ11 (potassium inwardly rectifying channel subfamily J member 11)
- KDM6B (lysine demethylase 6B)
- LRP10 (LDL receptor related protein 10)
- LSS (lanosterol synthase)
- MAP1B (microtubule associated protein 1B)
- MAP2 (microtubule associated protein 2)
- MCFD2 (multiple coagulation factor deficiency 2, ER cargo receptor complex subunit)
- MEF2D (myocyte enhancer factor 2D)
- MIMS2 (mitochondrial inner membrane structural 2)
- MRPS10 (mitochondrial ribosomal protein S10)
- MSH6 (mutS homolog 6)
- NADK (NAD kinase)
- NALF1 (NALCN channel auxiliary factor 1)
- NCOA6 (nuclear receptor coactivator 6)
- NFKBIA (NFKB inhibitor alpha)
- NFS1 (NFS1 cysteine desulfurase)
- NGRN (neugrin, neurite outgrowth associated)
- NLK (nemo like kinase)
- NPTN (neuroplastin)
- NRP1 (neuropilin 1)
- PANK3 (pantothenate kinase 3)
- PGPEP1 (pyroglutamyl-peptidase I)
- PKNOX1 (PBX/knotted 1 homeobox 1)
- PLEC (plectin)
- PPP1R12B (protein phosphatase 1 regulatory subunit 12B)
- PRKAR1A (protein kinase cAMP-dependent type I regulatory subunit alpha)
- PSMA4 (proteasome 20S subunit alpha 4)
- PTBP2 (polypyrimidine tract binding protein 2)
- RALBP1 (ralA binding protein 1)
- RBM4 (RNA binding motif protein 4)
- RCAN2 (regulator of calcineurin 2)
- RGS4 (regulator of G protein signaling 4)
- RIOX1 (ribosomal oxygenase 1)
- RPLP1 (ribosomal protein lateral stalk subunit P1)
- RPN1 (ribophorin I)
- RPN2 (ribophorin II)
- RSF1 (remodeling and spacing factor 1)
- SAE1 (SUMO1 activating enzyme subunit 1)
- SCARB1 (scavenger receptor class B member 1)
- SCRN1 (secernin 1)
- SETD7 (SET domain containing 7, histone lysine methyltransferase)
- SFT2D2 (SFT2 domain containing 2)
- SLC25A6 (solute carrier family 25 member 6)
- SLC35A4 (solute carrier family 35 member A4)
- SMAD7 (SMAD family member 7)
- SND1 (staphylococcal nuclease and tudor domain containing 1)
- SNRNP35 (small nuclear ribonucleoprotein U11/U12 subunit 35)
- SNRPF (small nuclear ribonucleoprotein polypeptide F)
- SOX4 (SRY-box transcription factor 4)
- SPECC1L (sperm antigen with calponin homology and coiled-coil domains 1 like)
- SPRY4 (sprouty RTK signaling antagonist 4)
- SQSTM1 (sequestosome 1)
- SRPRA (SRP receptor subunit alpha)
- STEAP4 (STEAP4 metalloreductase)
- STT3B (STT3 oligosaccharyltransferase complex catalytic subunit B)
- STX12 (syntaxin 12)
- SUMF2 (sulfatase modifying factor 2)
- SUPT5H (SPT5 homolog, DSIF elongation factor subunit)
- TLCD5 (TLC domain containing 5)
- TMBIM1 (transmembrane BAX inhibitor motif containing 1)
- TNFRSF21 (TNF receptor superfamily member 21)
- TNRC6C (trinucleotide repeat containing adaptor 6C)
- TPD52 (tumor protein D52)
- TPD52L2 (TPD52 like 2)
- TRAF4 (TNF receptor associated factor 4)
- TRPM7 (transient receptor potential cation channel subfamily M member 7)
- UGCG (UDP-glucose ceramide glucosyltransferase)
- USP25 (ubiquitin specific peptidase 25)
- UTRN (utrophin)
- VPS13C (vacuolar protein sorting 13 homolog C)
- XPOT (exportin for tRNA)
- ZFC3H1 (zinc finger C3H1-type containing)
- ZFP36L1 (ZFP36 like 1 zinc finger CCCH-type)
- ZFP91 (ZFP91 zinc finger protein, atypical E3 ubiquitin ligase)
- ZNF106 (zinc finger protein 106)
- ZNF292 (zinc finger protein 292)
- ZNF532 (zinc finger protein 532)
- ZNF655 (zinc finger protein 655)
